RDH10: pathway-derived functional interactions
Reactome functional interaction network. Organism: Homo sapiens.

RDH10 acts on [catalysis] RLBP1.